# Lipoic acid metabolism
KEGG network variation map nt06032, Homo sapiens
Category: Pathway view; Cofactor/vitamin metabolism

[Members]
- N01684: 
- Dihydrolipoamide dehydrogenase (N01610): Dihydrolipoyl-H -- DLD -> Lipoyl-H
- Dihydrolipoamide dehydrogenase (N01616): Dihydrolipoyl-E2 -- DLD -> Lipoyl-E2
- Pyruvate oxidation (N01603): Pyruvate+Lipoyl-E2 -- PDH >> DLAT -> AcCoA+Dihydrolipoyl-E2
- Citrate cycle, second carbon oxidation 1 (N01609): 2OG+Lipoyl-E2 -- OGDH >> DLST -> SucCoA+Dihydrolipoyl-E2
- Branched-chain amino acids degradation 2 (N01619): [KIC,KIV,KMV]+Lipoyl-E2 -- BCKDH >> DBT -> [IV-CoA,IB-CoA,2-MB-CoA]+Dihydrolipoyl-E2
- Glycine cleavage system, Gly to MTHF (N01613): Gly+Lipoyl-H -- GLDC >> AMT -> MTHF+Dihydrolipoyl-H
- N01686: 

[Diseases]
- Dihydrolipoamide dehydrogenase deficiency (H02000)

[Cross-references]
- PATH: hsa00785
- MD: hsa_M00883
